Regulator: MSC (musculin)
Species: Homo sapiens
Database: CollecTRI2
Regulator class: DNA-binding transcription factor
Content: signed links from curated resources and from text mining of abstracts (ExTRI2); counts in brackets are statements of an increase or a decrease

Activated targets (12):
- BMP7 (bone morphogenetic protein 7): ExTRI2; PMID 23515721
- CTLA4 (cytotoxic T-lymphocyte associated protein 4): TRRUST; PMID 19561533
- FOXP3 (forkhead box P3): ExTRI2, TRRUST (3 up, 0 down); PMID 19561533, 28114290
- IFNG (interferon gamma): TRRUST; PMID 19561533
- IL10 (interleukin 10): TRRUST, DoRothEA_A (2 up, 0 down); PMID 19561533
- IL2RA (interleukin 2 receptor subunit alpha): TRRUST; PMID 19561533
- MMP2 (matrix metallopeptidase 2): TRRUST, DoRothEA_A (2 up, 0 down); PMID 18279606
- MYF5 (myogenic factor 5): ExTRI2 (2 up, 0 down); PMID 22318627
- NAT2 (N-acetyltransferase 2): ExTRI2; PMID 9090846
- PIEZO1 (piezo type mechanosensitive ion channel component 1 (Er blood group)): ExTRI2; PMID 22790400
- PPP2R2B (protein phosphatase 2 regulatory subunit Bbeta): ExTRI2; PMID 28612433
- RAC1 (Rac family small GTPase 1): ExTRI2; PMID 28286014

Repressed targets (14):
- PLAT (plasminogen activator, tissue type): ExTRI2; PMID 15554945
- TCF3 (transcription factor 3): ExTRI2 (0 up, 2 down); PMID 17867590, 11560778
- CKM (creatine kinase, M-type): GOA; PMID 9892671
- PAX5 (paired box 5): ExTRI2; PMID 17867590
- CDC6 (cell division cycle 6): TRRUST; PMID 15213307
- CST3 (cystatin C): ExTRI2; PMID 34353366
- LTA (lymphotoxin alpha): ExTRI2, TRRUST, CytReg (0 up, 5 down); PMID 15052269
- IL22 (interleukin 22): ExTRI2 (0 up, 2 down); PMID 34992594, 32239394
- CDC25A (cell division cycle 25A): TRRUST; PMID 15213307
- MYC (MYC proto-oncogene, bHLH transcription factor): ExTRI2; PMID 31101622
- MYOD1 (myogenic differentiation 1): ExTRI2 (2 up, 2 down); PMID 22318627, 16500621
- MCM7 (minichromosome maintenance complex component 7): TRRUST; PMID 15213307
- IL1A (interleukin 1 alpha): ExTRI2; PMID 34353366
- GATA4 (GATA binding protein 4): ExTRI2; PMID 25487574

Targets with no sign in the literature, given a positive sign by the database's default rules (6):
- MIR325 (microRNA 325): ExTRI2; PMID 37593467
- DKK1 (dickkopf Wnt signaling pathway inhibitor 1): TRRUST; PMID 19148141
- E2F2 (E2F transcription factor 2): ExTRI2; PMID 31101622
- STAT5B (signal transducer and activator of transcription 5B): ExTRI2; PMID 28612433
- CCNG1 (cyclin G1): ExTRI2; PMID 37593467
- GGT1 (gamma-glutamyltransferase 1): ExTRI2; PMID 34353366
